DYRK1B (dual-specificity tyrosine-(Y)-phosphorylation regulated kinase 1B)
Signalling relations curated in SPIKE. Organism: Homo sapiens.

- Interacts with: PCBD2 (Y2H) [PMID 11980910, 17145710]; RANBP9 (Y2H) [PMID 14500717, 17145710]; MBP (IP) [PMID 16713569]; DCAF7 (IP) [PMID 16189514]; MAP2K3 (Y2H) [PMID 11980910, 17145710]; MAPK14 (IP) [PMID 16189514]; PAK1 (Y2H) [PMID 20936779]; PCBD1 (IP) [PMID 16189514]; HNF1A [PMID 11980910]